Proposed biosynthetic pathways for the generation of AEA from its arachidonoyl containing NAPE (NArPE) precursor
Dynamic regulation of the endocannabinoid system: implications for analgesia. Devi Rani Sagar, et al. Mol Pain. 2009;5:59-59. PMC2770047, F1

Proposed biosynthetic pathways for the generation of AEA from its arachidonoyl containing NAPE (NArPE) precursor. NAPEs are formed from phosphatidyl choline and phosphatidyl ethanolamine membrane precursors by an as yet uncharacterised N-acyl transferase enzyme. The most widely accepted route of AEA biosynthesis is via NAPE-PLD [,]. This enzyme is also responsible for the generation of other NAEs including OEA and PEA from their corresponding NAPE precursor. The serine hydrolase αβh4 can generate lysoNAPE and glycerophospho-N-acyl ethanolamine (GpNAE), including glycerophospho-N-arachidonoyl ethanolamine (GpAEA), glycerophospho-N-oleoyl ethanolamine (GpOEA) and glycerophospho-N-palmitoyl ethanolamine (GpPEA) intermediates that are subsequently hydrolysed by a metal dependant phosphodiesterase to produce AEA, OEA and PEA, respectively. In mouse brain, this enzyme has been identified as GDE1 []. LPS induced synthesis of AEA involves the generation of phosphorylated AEA (pAEA) via PLC which is then converted to AEA by phosphatases. In mouse brain, this phosphatase has been identified as PTPN22 []. Whether this third pathway contributes to the synthesis of other NAEs such as OEA and PEA remains to be determined.

Possible Homo sapiens genes, matched automatically to the figure's text: NAPEPLD, PTPN22, GDE1
